Curated chemical-gene interactions, Comparative Toxicogenomics Database
Organism: Homo sapiens

The compound results in decreased activity of protein:
- TERT (PMID 16101148)

Compound: N,N'-bis(2-1(piperidino)-ethyl)-3,4,9,10-perylene-tetracarboxylic diimide (MeSH C116108)
